Relations of Homo sapiens CAD in Recon X, through Pathway Commons
The pairs below are inferred automatically from reactions and complexes. Any citations are for those, not for the pair itself.

CAD catalyses a step that follows the step catalysed by ACY3 [PMID 19472, 2565865, 8252036, 8619816]; APRT [PMID 6014, 20958, 4383524, 4391087, 6469715, 7107625 and 5 more]; CA1 [PMID 7574487, 11101628, 11172051, 11676494, 14600151]; CA12 [PMID 7574487, 11101628, 11172051, 11676494, 14600151]; CA13 [PMID 7574487, 11101628, 11172051, 11676494, 14600151]; CA2 [PMID 7574487, 11101628, 11172051, 11676494, 14600151]; CA3 [PMID 7574487, 11101628, 11172051, 11676494, 14600151]; CA4 [PMID 7574487, 11101628, 11172051, 11676494, 14600151]; CA7 [PMID 7574487, 11101628, 11172051, 11676494, 14600151]; CA9 [PMID 7574487, 11101628, 11172051, 11676494, 14600151]; CYB5D1 [PMID 6469715, 10347152, 18831974]; GLUL [PMID 19472, 4684686, 8551033, 8619816, 9359847, 16267323 and 1 more]; GOT1 [PMID 19472, 2225456, 2565865, 6930651, 7460273, 8619816]; GPT [PMID 6469715, 10347152, 11863375]; GPT2 [PMID 6469715, 10347152, 11863375]; HACD1 [PMID 2565865, 6469715, 8602861, 8619816, 8661012, 10347152 and 3 more]; HACD2 [PMID 2565865, 6469715, 8602861, 8619816, 8661012, 10347152 and 3 more]; HPRT1 [PMID 6014, 20958, 4383524, 4391087, 6469715, 7107625 and 5 more]; LDHA [PMID 2440048, 6469715, 10347152, 11377399, 15240094]; LDHAL6A [PMID 2440048, 6469715, 10347152, 11377399, 15240094]; LDHAL6B [PMID 2440048, 6469715, 10347152, 11377399, 15240094]; LDHB [PMID 2440048, 6469715, 10347152, 11377399, 15240094]; LDHD [PMID 6469715, 10347152, 11955284, 12127981]; LGSN; ME1 [PMID 1993674, 6469715, 10347152].
CAD catalyses a step that follows the step catalysed by MPST [PMID 4828222, 6469715, 10347152]; NME1 [PMID 6469715, 8967971, 10347152, 10585400]; NME1-NME2 [PMID 6469715, 8967971, 10347152, 10585400]; NME2 [PMID 6469715, 8967971, 10347152, 10585400]; NME3 [PMID 6469715, 8967971, 10347152, 10585400]; NME4 [PMID 6469715, 8967971, 10347152, 10585400]; NME5 [PMID 6469715, 8967971, 10347152, 10585400]; NME6 [PMID 6469715, 8967971, 10347152, 10585400]; NME7 [PMID 6469715, 8967971, 10347152, 10585400]; PAICS [PMID 2565865, 8619816]; PKLR [PMID 6469715, 8967971, 10347152, 10585400]; PKM [PMID 6469715, 8967971, 10347152, 10585400]; PLD2 [PMID 6469715, 10347152, 11182251]; PSPH [PMID 6469715, 9188776, 9573387, 10347152]; PTDSS1 [PMID 6469715, 10347152]; PTDSS2 [PMID 6469715, 10347152]; RRM1 [PMID 14722772]; RRM2 [PMID 14722772]; RRM2B [PMID 14722772]; SHMT1 [PMID 6469715, 8505317, 8611185, 9038835, 10347152]; SLC11A2 [PMID 11076394, 11076396, 14579113]; SLC13A3 [PMID 11076394, 11076396, 14579113]; SLC16A3 [PMID 6469715, 7835905, 8476015, 9425115, 9508842, 9649795 and 6 more]; SLC16A7 [PMID 6469715, 7835905, 8476015, 9425115, 9508842, 9649795 and 7 more]; SLC1A1 [PMID 19472, 2565865, 8619816, 14530974].
CAD catalyses a step that follows the step catalysed by SLC1A2 [PMID 19472, 2565865, 8619816, 14530974]; SLC1A4 [PMID 2565865, 6469715, 8619816, 10347152, 11824937, 14502423 and 1 more]; SLC1A5 [PMID 4684686, 6469715, 8619816, 8702519, 10347152, 10698697 and 1 more]; SLC1A6 [PMID 19472, 2565865, 8619816, 14530974]; SLC1A7 [PMID 2565865, 8619816, 14530974]; SLC25A12 [PMID 2565865, 2995985, 4684686, 8619816, 10369257, 10642534 and 7 more]; SLC25A13 [PMID 2565865, 2995985, 4684686, 8619816, 10369257, 10642534 and 7 more]; SLC25A19 [PMID 9829974, 11311135, 11742806, 15280038, 16785209]; SLC25A20 [PMID 2565865, 8619816, 10823827]; SLC38A1 [PMID 19472, 6469715, 10347152, 10747860, 10891391, 10930503 and 3 more]; SLC38A2 [PMID 4684686, 6469715, 8619816, 10347152, 10747860, 10891391 and 6 more]; SLC38A3 [PMID 10823827, 12845534]; SLC38A4 [PMID 6469715, 10347152, 10747860, 10891391, 10930503, 11325958 and 2 more]; SLC38A5 [PMID 19472, 6469715, 10347152, 10823827, 12845534]; SLC3A1 [PMID 6469715, 10347152, 14770310]; SLC3A2 [PMID 19472, 6469715, 10347152, 10734121, 10863037, 11546643 and 2 more]; SLC4A1 [PMID 11302728, 12027221, 14722772]; SLC4A10 [PMID 19472, 4684686, 8619816, 10362779, 14722772, 18319254]; SLC4A2 [PMID 11302728, 12027221, 14722772]; SLC4A7 [PMID 10993873, 11875267, 14722772]; SLC4A8 [PMID 19472, 4684686, 8619816, 10362779, 11133997, 14722772 and 1 more]; SLC4A9 [PMID 11302728, 12027221, 14722772]; SLC6A14 [PMID 6469715, 10347152, 10747860, 10891391, 10930503, 11325958 and 3 more]; SLC7A10 [PMID 6469715, 10347152, 10734121, 10863037, 14770310]; SLC7A5 [PMID 6469715, 10347152, 14770309, 14770310].
CAD catalyses a step that follows the step catalysed by SLC7A6 [PMID 19472, 6469715, 10347152, 11546643, 12739169, 14770309 and 2 more]; SLC7A7 [PMID 6469715, 10347152, 11546643, 14770310, 18195088]; SLC7A9 [PMID 6469715, 10347152, 11076394, 11076396, 12739169, 14579113]; SLCO1A2 [PMID 8787677, 9007731, 9334206, 12507753]; SLCO1B1 [PMID 9007731, 9334206, 10358072, 12507753]; SLCO1C1 [PMID 9007731, 9334206, 12507753]; SLCO2A1 [PMID 8787677, 9334206, 12507753]; SLCO2B1 [PMID 9007731, 9334206, 12507753]; SLCO3A1 [PMID 8787677, 9007731, 9334206, 12507753]; SLCO4A1 [PMID 8787677, 9007731, 9334206, 12507753]; TMEM54 [PMID 6469715, 10347152]; UEVLD [PMID 2440048, 6469715, 10347152, 11377399, 15240094].
CAD catalyses a step that precedes the step catalysed by ADSS2 [PMID 1592113, 2565865, 8619816]; ASNS [PMID 2564390, 2565865, 2886907, 8619816]; BCAT1 [PMID 6933702, 9165094]; CNDP1 [PMID 4919261, 6469715, 6993048, 10347152, 12473676, 20178671]; CNDP2 [PMID 4919261, 6469715, 6993048, 10347152, 12473676, 20178671]; DHODH [PMID 165196, 2565865, 6105839, 8619816, 9693067, 10727948 and 2 more]; FPGS [PMID 19472, 1409616, 4684686, 8619816, 8662720, 10777604]; GAD1 [PMID 19472, 1924293, 2565865, 4684686, 8088791, 8619816 and 4 more]; GAD2 [PMID 19472, 1924293, 4684686, 8088791, 8619816, 10673368 and 3 more]; GCLC [PMID 19472, 4684686, 7826375, 8619816, 9675072, 10515893 and 3 more]; GCLM [PMID 19472, 4684686, 7826375, 8619816, 9675072, 10515893 and 3 more]; GGT1 [PMID 6469715, 10347152, 15469854]; GLUL [PMID 19472, 4684686, 8551033, 8619816, 9359847, 16267323 and 2 more]; GOT1 [PMID 19472, 2225456, 2565865, 3346220, 6930651, 7113743 and 4 more]; GPT [PMID 19472, 1931970, 4684686, 6469715, 8619816, 9119391 and 2 more]; GPT2 [PMID 19472, 6469715, 10347152, 11863375]; GRHPR [PMID 2689175, 6469715, 9038835, 10347152]; HIBCH [PMID 1968061]; KYAT1 [PMID 8908429, 10559215, 10756023]; LDHA [PMID 5635456, 6469715, 10347152, 14635115]; LDHAL6A [PMID 5635456, 6469715, 10347152, 14635115]; LDHAL6B [PMID 5635456, 6469715, 10347152, 14635115]; LDHB [PMID 5635456, 6469715, 10347152, 14635115]; LDHD [PMID 5635456, 6469715, 10347152, 14635115]; LGSN.
CAD catalyses a step that precedes the step catalysed by NME1 [PMID 1968061, 3511062]; NME1-NME2 [PMID 1968061, 3511062]; NME2 [PMID 1968061, 3511062]; NME3 [PMID 1968061, 3511062]; NME4 [PMID 1968061, 3511062]; NME5 [PMID 1968061, 3511062]; NME6 [PMID 1968061, 3511062]; NME7 [PMID 1968061, 3511062]; PAICS [PMID 2565865, 8619816]; PKLR [PMID 1968061, 3511062]; PKM [PMID 1968061, 3511062]; PLPBP [PMID 6469715, 10347152]; PSAT1 [PMID 19472, 4684686, 8619816, 12633500]; SLC17A6 [PMID 19472, 4684686, 8619816, 8632143, 11432869, 11698620 and 3 more]; SLC17A7 [PMID 19472, 4684686, 8619816, 8632143, 11001057, 11432869 and 5 more]; SLC17A8 [PMID 19472, 4684686, 8619816, 8632143, 11432869, 11698620 and 4 more]; SLC1A4 [PMID 6469715, 10347152, 14530974]; SLC1A5 [PMID 6469715, 10347152, 14530974]; SLC25A12 [PMID 2565865, 4684686, 8619816, 10369257, 10642534, 11566871 and 6 more]; SLC25A13 [PMID 2565865, 4684686, 8619816, 10369257, 10642534, 11566871 and 6 more]; SLC25A18 [PMID 4684686, 8619816, 11897791, 14598172, 15592994, 34679360]; SLC25A22 [PMID 4684686, 8619816, 11897791, 14598172, 15592994, 34679360]; SLC36A1 [PMID 6469715, 10347152, 11390972, 11959859]; SLC38A3 [PMID 6469715, 10347152, 10823827, 12845534]; SLC38A5 [PMID 6469715, 10347152, 10823827, 12845534].
CAD catalyses a step that precedes the step catalysed by SLC3A1 [PMID 6469715, 10347152, 10958334, 11546643, 18195088, 19184091]; SLC3A2 [PMID 19472, 4684686, 6469715, 7358676, 8619816, 10347152 and 5 more]; SLC7A10 [PMID 6469715, 10347152, 10734121, 10863037, 14770310]; SLC7A11 [PMID 19472, 4684686, 7358676, 8619816, 11417227, 14770310 and 1 more]; SLC7A5 [PMID 6469715, 10347152, 14770309, 14770310]; SLC7A6 [PMID 6469715, 10347152, 14770309, 14770310]; SLC7A9 [PMID 6469715, 10347152, 10958334, 11546643, 18195088, 19184091].
CAD controls consumption of (S)-dihydroorotate [PMID 2565865, 8619816]; L-aspartate(1-) [PMID 19472, 2565865, 2995985, 4684686, 8619816]; L-glutamine; L-serine [PMID 6469715, 10347152]; N-carbamoyl-L-aspartate(2-) [PMID 2565865, 7628474, 8619816]; carbamoyl phosphate(2-) [PMID 19472, 2565865, 2995985, 4684686, 8619816]; hydrogencarbonate [PMID 19472, 4684686, 8619816]; pyruvate [PMID 6469715, 10347152].
CAD controls production of (S)-dihydroorotate [PMID 2565865, 7628474, 8619816]; 3-hydroxypyruvate [PMID 6469715, 10347152]; L-alanine [PMID 6469715, 10347152]; L-aspartate(1-) [PMID 2565865, 8619816]; L-glutamate(1-) [PMID 19472, 4684686, 8619816]; N-carbamoyl-L-aspartate(2-) [PMID 19472, 2565865, 2995985, 4684686, 8619816]; carbamoyl phosphate(2-) [PMID 19472, 2565865, 4684686, 8619816].